Pathway figure: Synthetic pathway for the in situ formation of P3HB
Paper: Aquaculture Waste: Potential Synthesis of Polyhydroxyalkanoates. Shane Hawkins, et al. ACS Omega. 2021 Feb 2;6(4):2434-2442. PMC7859940, Figure 7
